Pathway figure: Pathway diagrams can be used to predict response to therapies
Paper: Subtype and pathway specific responses to anticancer compounds in breast cancer. Laura M. Heiser, et al. Proc Natl Acad Sci U S A. 2012 Feb 21;109(8):2724-2729. PMC3286973, F3
Text mining of the figure suggests these Homo sapiens genes: TP63, CASP6, FAS, BCL6, CHEK2, PLK3, TP53, ATM, CHEK1, GADD45A, ERBB2, ERBB4, EREG, ERBB3

Caption: Pathway diagrams can be used to predict response to therapies. (A) (Left) Basal breast cancer cell lines respond preferentially to the DNA-damaging agent cisplatin. Each boxplot represents the distribution of drug response data for basal (right) and non-basal (left) cell lines. (Right) Basal cell lines show enhanced pathway levels in a subnetwork associated with the DNA-damage response, providing a possible mechanism by which cisplatin acts in these cell lines. (B) (Left) ERBB2AMP cell lines are sensitive to the HSP90 inhibitor geldanamycin. (Right) The ERBB2–HSP90 network is up-regulated in ERBBP2AMP cell lines. Conventions are as in . BCL6, B-cell CLL/lymphoma 6; CASP1, caspase 1, apoptosis-related cysteine peptidase (interleukin 1, beta, convertase); CASP6, caspase 6, apoptosis-related cysteine peptidase; CHEK2, CHK2 checkpoint homolog (S. pombe); DOCK7, dedicator of cytokinesis 7; ERBB3, v-erb-b2 erythroblastic leukemia viral oncogene homolog 3 (avian); ERBB4, v-erb-a erythroblastic leukemia viral oncogene homolog 4 (avian); EREG, epiregulin; FAS, Fas (TNF receptor superfamily, member 6); GADD45A, growth arrest and DNA-damage-inducible, alpha; NRG1B, neuregulin 1; NRG2, neuregulin 2; PLK3, polo-like kinase 3; TP53, tumor protein p53; TP63, tumor protein p63.
